Pms1 (MGI:MGI:1202302)
GO-CAM causal activity model. Organism: Mus musculus.

Annotated activities:
- Pms1 acts causally upstream of or within mismatch repair [mutant phenotype: PMID 9500552]